Pathway figure: FA/TAG metabolism in hepatocytes
Paper: Targeting nuclear receptors for the treatment of fatty liver disease. Naoki Tanaka, et al. Pharmacol Ther. 2017 Nov;179:142-157. PMC6659998, Fig. 3
Automatic matches of the figure's words to Homo sapiens gene names (unchecked): LIPC, CD36, FASN, ACACB, ACACA, ACSL1, FABP1, ACLY, FABP4, CIDEA, CIDEC, DGAT1, CYP4A11, DGAT2, PLIN3, PLIN1, PLIN2, CPT1A, SLC25A20, ACADM, APOB, ACADVL

Caption: FA/TAG metabolism in hepatocytes. Non-esterified fatty acids (NEFAs) are taken from blood into hepatocytes or synthesized from glucose. NEFAs are converted to fatty acyl-CoA esters, then are subjected to β-oxidation (Only mitochondrial β-oxidation pathway is shown for simplification), or generation of triacylglycerol (TAG) and very-low-density lipoprotein (VLDL). TGA is stored in the hepatocytes in the form of lipid droplets, which are coated by perilipin 1–3 and cell death inducing DFFA like effector (CIDE) a-c to prevent excessive lipolysis. The genes regulated by PPARα, PPARγ, and SREBP1c are indicated in pink, green, and blue, respectively. PPARα activation drives FA elimination, but the signaling of PPARγ and SREBP1c stimulates lipogenesis and TAG storage. ACACA, acetyl-CoA carboxylase α; ACACB, acetyl-CoA carboxylase β; ACADM, medium-chain acyl-CoA dehydrogenase; ACADVL, very-long-chain acyl-CoA dehydrogenase; ACLY, ATP citrate lyase; ACSL1, long-chain acyl-CoA synthetase; APOB, apolipoprotein B; CIDEA, cell death inducing DFFA like effector a; CIDEC, cell death inducing DFFA like effector c; CPT1A, carnitine palmitoyl-CoA transferase 1α; CYP, cytochrome P450; DGAT, diacylglycerol acyltransferase; FABP, fatty acid-binding protein; FASN, fatty acid synthase; LIPC, hepatic lipase; MTP, microsomal triacylglycerol transfer protein; NEFA, non-esterified fatty acid; PLIN, perilipin; SLC25A20, carnitineacylcarnitine translocase; TAG, triacylglycerol; VLDL, very-low-density lipoprotein.
